STX1A: pathway-derived functional interactions
Reactome functional interaction network. Organism: Homo sapiens.

STX1A acts on [catalysis, same complex, same reaction, shared input] STXBP1.
STX1A acts on [catalysis, same complex, shared input] BAG6, GET4, SGTA, SYT5, UBL4A.
STX1A acts on [catalysis, shared input] INS.
STX1A acts on and is acted on by [catalysis, same complex, shared input] GET3, OTOF.
STX1A acts on and is acted on by [catalysis, shared input] ALDH3A2, CYB5A, EMD, HMOX1, SEC61B, SEC61G, SERP1, STX5, UBE2J2, VAPA.
STX1A inhibits (-) [inhibition, same complex, shared input] TXLNA.
STX1A inhibits (-) and is acted on by [activation, inhibition, same complex, shared input] RIMS1, UNC13B.
STX1A inhibits (-) and is acted on by [activation, inhibition] RAB3GAP2.
STX1A is acted on by [activation, catalysis, inhibition, same complex, shared input] SYT1.
STX1A is acted on by [activation] APBA1, CASK, CLTRN, LIN7A, LIN7B, LIN7C.
STX1A is acted on by [catalysis, inhibition, same complex, same reaction, shared input] VAMP2.
STX1A is acted on by [catalysis, same complex, shared input] DNAJC5, GAD1, GAD2, HSPA8, RAB3A, SLC17A7, SLC18A2, SLC18A3, SLC32A1.
STX1A is functionally linked, without direction, to [catalysis, inhibition, same complex, same reaction, shared input] SNAP25.
STX1A is functionally linked, without direction, to [same complex, same reaction] STXBP2.
STX1A is functionally linked, without direction, to [same complex, shared input] CAMLG, CPLX1, GET1, LGI3, NRXN1, NRXN2, NRXN3, PPFIA1, PPFIA2, PPFIA3, PPFIA4, SLC17A8, SYN1, SYP, TSPOAP1.
STX1A is functionally linked, without direction, to [same complex] APBA3.
STX1A is functionally linked, without direction, to [shared input] BSN, CTBP2, PCLO.